# C8x-C8y:*-S2a:N5x+N5x-N5x+N5x
KEGG reaction class RC03221 (atom-type changes at the reaction centre, the different atoms and the matched atoms)

Substrate-product pairs:
- tRNA containing 6-isopentenyladenosine / 2-Methylthio-N6-dimethylallyladenine in tRNA
- N6-L-Threonylcarbamoyladenine in tRNA / 2-Methylthio-N6-L-threonylcarbamoyladenine in tRNA

Reactions:
- tRNA containing 6-isopentenyladenosine + Sulfur donor + 2 S-Adenosyl-L-methionine <=> 2-Methylthio-N6-dimethylallyladenine in tRNA + S-Adenosyl-L-homocysteine + L-Methionine + 5'-Deoxyadenosine (R10645)
- N6-L-Threonylcarbamoyladenine in tRNA + Sulfur donor + 2 S-Adenosyl-L-methionine <=> 2-Methylthio-N6-L-threonylcarbamoyladenine in tRNA + S-Adenosyl-L-homocysteine + L-Methionine + 5'-Deoxyadenosine (R10649)

Orthologs:
- tRNA-2-methylthio-N6-dimethylallyladenosine synthase [EC:2.8.4.3] (K06168)
- threonylcarbamoyladenosine tRNA methylthiotransferase CDKAL1 [EC:2.8.4.5] (K15865)
- threonylcarbamoyladenosine tRNA methylthiotransferase MtaB [EC:2.8.4.5] (K18707)
